Text mining of the figure suggests these Homo sapiens genes: CBS, CHDH, CYP7A1, CRAT

Caption: Pathway maps of the metabolic profile of mouse liver under conditions of food restriction. (A–E) Metabolic pathways involved in the liver metabolites significantly altered in aged mice. Heatmap showing the fold-change in the level of each metabolite in the liver of aged mice (n = 9) (compared with young mice; n = 14) and hochuekkito (HET)-treated aged mice (n = 10) (compared with control aged mice; n = 9). The red and blue regions indicate increases and decreases in the metabolite levels, respectively. BADH, betaine aldehyde dehydrogenase; CBS, cystathionine β-synthase; CHDH, choline dehydrogenase; CMP, cytidine monophosphate; CPCT, CTP:choline-phosphate cytidylyltransferase; CPS, carbamoyl phosphate synthetase-1; CRAT, carnitine acetyltransferase; CTP, cytidine triphosphate; CYP7A1, cholesterol 7α-hydroxylase; NAD, nicotinamide adenine dinucleotide; OCT, ornithine carbamoyltransferase; TDO, tryptophan 2,3-dioxygenase.
Paper: Decline in Liver Mitochondria Metabolic Function Is Restored by Hochuekkito Through Sirtuin 1 in Aged Mice With Malnutrition. Miwa Nahata, et al. Front Physiol. 2022;13:848960. PMC8921682, F3
Pathway figure: Decline in Liver Mitochondria Metabolic Function Is Restored by Hochuekkito Through Sirtuin 1 in Aged Mice With Malnutrition
